Signaling pathway connecting phenylpropanoid biosynthesis, jasmonic acid biosynthesis, and MYB transcription factors
Identification of Candidate Genes and Biosynthesis Pathways Related to Fertility Conversion by Wheat KTM3315A Transcriptome Profiling. Jiali Ye, et al. Front Plant Sci. 2017;8:449. PMC5382222, FIGURE 10
